Reaction: grasshopper ketone + 4,9-dimethyldodeca-2,4,6,8,10-pentaenedial = O2 + 3,5-dihydroxy-6,7-didehydro-12'-apo-beta-caroten-12'-al
Mass and charge balanced.

The same reaction in each source database:
- MetaCyc: 3,5-dihydroxy-6,7-didehydro-12'-apo-beta-caroten-12'-al + dioxygen => grasshopper ketone + 4,9-dimethyldodeca-2,4,6,8,10-pentaene-1,12-dial
- ModelSEED: O2 + 3,5-dihydroxy-6,7-didehydro-12'-apo-beta-caroten-12'-al = (3S,5R,6R)-3,5-dihydroxy-6,7-didehydro-5,6-dihydro-9-apo-beta-caroten-9-one + 4,9-dimethyldodeca-2,4,6,8,10-pentaene-1,12-dial

Names: RXN-7895.c; carotenoid-9',10'-cleaving dioxygenase
EC numbers: 1.13.11.71 (carotenoid-9',10'-cleaving dioxygenase); 1.14.99.-
Source identifiers: MetaCyc RXN-7895, ModelSEED rxn24504
MetaNetX MNXR122081
